Reaction: diphosphate (MNXM11) + (R)-lavandulyl diphosphate (MNXM5198) = 2 dimethylallyl diphosphate (MNXM132)
Mass and charge balanced.
Compounds:
- diphosphate (MNXM11; chebi:33019), HO7P2, charge -3, SMILES [H]OP(=O)([O-])OP(=O)([O-])[O-]
- (R)-lavandulyl diphosphate (MNXM5198; chebi:143949), C10H17O7P2, charge -3, SMILES C=C(C)[C@@H](CC=C(C)C)COP(=O)([O-])OP(=O)([O-])[O-]
- dimethylallyl diphosphate (MNXM132; chebi:57623), C5H9O7P2, charge -3, SMILES CC(C)=CCOP(=O)([O-])OP(=O)([O-])[O-]

The same reaction in each source database:
- KEGG: 2 Dimethylallyl diphosphate <=> Diphosphate + Lavandulyl diphosphate
- MetaCyc: 2 prenyl diphosphate => diphosphate + lavandulyl diphosphate
- Rhea: 2 dimethylallyl diphosphate = (R)-lavandulyl diphosphate + diphosphate
- ModelSEED: 2 DMAPP = PPi + H+ + Lavandulyl diphosphate

Names: dimethylallyl-diphosphate:dimethylallyl-diphosphate dimethylallyltransferase (lavandulyl-diphosphate-forming); FDS-5; R08950; dimethylallyl-diphosphate:dimethylallyl-diphosphatedimethylallyltransferase (lavandulyl-diphosphate-forming); lavandulyl diphosphate synthase
EC numbers: 2.5.1.69 (lavandulyl diphosphate synthase)
Source identifiers: KEGG R08950, MetaCyc 2.5.1.69-RXN, Rhea 21676, ModelSEED rxn13981
MetaNetX MNXR112440
